Organism: Polaromonas sp. (strain JS666 / ATCC BAA-500)

Sub-pathway: (S)-dihydroorotate from bicarbonate
Step 2 of 3: Aspartate carbamoyltransferase catalytic subunit, gene pyrB (Bpro_1145), UniProt Q12EE6, EC 2.1.3.2
  carbamoyl phosphate + L-aspartate = N-carbamoyl-L-aspartate + phosphate + H(+) [RHEA:20013]
  Evidence for the pathway: by sequence model

Sub-pathway: orotate from (S)-dihydroorotate (quinone route)
Step 1 of 1: Dihydroorotate dehydrogenase (quinone), gene pyrD (Bpro_2858), UniProt Q129L9, EC 1.3.5.2
  (S)-dihydroorotate + a quinone = orotate + a quinol [RHEA:30187]
  Cofactors: FMN
  Location: Cell membrane; Peripheral membrane protein
  Evidence for the pathway: by sequence model

Pathway: UMP biosynthesis via de novo pathway (pyrimidine metabolism) in Polaromonas sp. (strain JS666 / ATCC BAA-500).
